decamethrin (part 3 of 5)
Rattus norvegicus, Comparative Toxicogenomics Database, MeSH C017180

- [fenvalerate co-treated with Allethrins co-treated with cypermethrin co-treated with decamethrin co-treated with cyhalothrin] results in decreased expression of LHR mRNA (PMID 36053783)
- [cypermethrin co-treated with decamethrin co-treated with fenvalerate co-treated with cyhalothrin co-treated with Allethrins] results in decreased expression of LPAR3 protein (PMID 34896426)
- [cypermethrin co-treated with decamethrin co-treated with fenvalerate co-treated with cyhalothrin co-treated with Allethrins] results in decreased expression of LPP protein (PMID 34896426)
- [cypermethrin co-treated with decamethrin co-treated with fenvalerate co-treated with cyhalothrin co-treated with Allethrins] results in decreased expression of LRRC8C protein (PMID 34896426)
- [cypermethrin co-treated with decamethrin co-treated with fenvalerate co-treated with cyhalothrin co-treated with Allethrins] results in decreased expression of LTBP2 protein (PMID 34896426)
- [cypermethrin co-treated with decamethrin co-treated with fenvalerate co-treated with cyhalothrin co-treated with Allethrins] results in decreased expression of MAGI2 protein (PMID 34896426)
- [cypermethrin co-treated with decamethrin co-treated with fenvalerate co-treated with cyhalothrin co-treated with Allethrins] results in increased expression of MAMDC4 protein (PMID 34896426)
- [cypermethrin co-treated with decamethrin co-treated with fenvalerate co-treated with cyhalothrin co-treated with Allethrins] results in decreased expression of MAN1B1 protein (PMID 34896426)
- [cypermethrin co-treated with decamethrin co-treated with fenvalerate co-treated with cyhalothrin co-treated with Allethrins] results in decreased expression of MAN2C1 protein (PMID 34896426)
- [cypermethrin co-treated with decamethrin co-treated with fenvalerate co-treated with cyhalothrin co-treated with Allethrins] results in decreased expression of MAP3K1 protein (PMID 34896426)
- Nicardipine inhibits the reaction [decamethrin results in increased phosphorylation of MAPK1 protein] (PMID 16166269)
- Nicardipine inhibits the reaction [decamethrin results in increased phosphorylation of MAPK3 protein] (PMID 16166269)
- Histamine inhibits the reaction [decamethrin results in decreased nitrosation of MAPK8 protein] (PMID 25299849)
- [cypermethrin co-treated with decamethrin co-treated with fenvalerate co-treated with cyhalothrin co-treated with Allethrins] results in decreased expression of MARK1 protein (PMID 34896426)
- [cypermethrin co-treated with decamethrin co-treated with fenvalerate co-treated with cyhalothrin co-treated with Allethrins] results in decreased expression of MAST1 protein (PMID 34896426)
- [cypermethrin co-treated with decamethrin co-treated with fenvalerate co-treated with cyhalothrin co-treated with Allethrins] results in decreased expression of MCM9 protein (PMID 34896426)
- [cypermethrin co-treated with decamethrin co-treated with fenvalerate co-treated with cyhalothrin co-treated with Allethrins] results in decreased expression of MCMDC2 protein (PMID 34896426)
- [cypermethrin co-treated with decamethrin co-treated with fenvalerate co-treated with cyhalothrin co-treated with Allethrins] affects the expression of MDGA2 protein (PMID 34896426)
- [cypermethrin co-treated with decamethrin co-treated with fenvalerate co-treated with cyhalothrin co-treated with Allethrins] results in decreased expression of MED23 protein (PMID 34896426)
- [cypermethrin co-treated with decamethrin co-treated with fenvalerate co-treated with cyhalothrin co-treated with Allethrins] results in decreased expression of MLEC protein (PMID 34896426)
- [cypermethrin co-treated with decamethrin co-treated with fenvalerate co-treated with cyhalothrin co-treated with Allethrins] results in decreased expression of MMEL1 protein (PMID 34896426)
- [cypermethrin co-treated with decamethrin co-treated with fenvalerate co-treated with cyhalothrin co-treated with Allethrins] results in decreased expression of MRC2 protein (PMID 34896426)
- afzelechin inhibits the reaction [decamethrin results in increased expression of MYD88 mRNA] (PMID 39971138)
- [cypermethrin co-treated with decamethrin co-treated with fenvalerate co-treated with cyhalothrin co-treated with Allethrins] results in decreased expression of MYLIP protein (PMID 34896426)
- [cypermethrin co-treated with decamethrin co-treated with fenvalerate co-treated with cyhalothrin co-treated with Allethrins] results in decreased expression of MYO1A protein (PMID 34896426)
- [cypermethrin co-treated with decamethrin co-treated with fenvalerate co-treated with cyhalothrin co-treated with Allethrins] results in increased expression of NBR1 protein (PMID 34896426)
- [Allethrins co-treated with cyhalothrin co-treated with cypermethrin co-treated with decamethrin co-treated with fenvalerate] results in decreased expression of NCOA7 mRNA (PMID 33051911)
- [cypermethrin co-treated with decamethrin co-treated with fenvalerate co-treated with cyhalothrin co-treated with Allethrins] results in decreased expression of NCOA7 mRNA (PMID 33396045, 34896426)
- [fenvalerate co-treated with Allethrins co-treated with cypermethrin co-treated with decamethrin co-treated with cyhalothrin] results in decreased expression of NCOA7 mRNA (PMID 36053783)
- Acetylcysteine inhibits the reaction [decamethrin affects the localization of NFE2L2 protein] (PMID 17540521)
- Acetylcysteine inhibits the reaction [decamethrin results in increased activity of NFE2L2 protein] (PMID 17540521)
- Acetylcysteine inhibits the reaction [decamethrin results in increased expression of NFE2L2 protein] (PMID 17540521)
- Buthionine Sulfoximine inhibits the reaction [decamethrin results in increased expression of and affects the localization of NFE2L2 protein] (PMID 23585199)
- Buthionine Sulfoximine inhibits the reaction [decamethrin results in increased expression of NFE2L2 mRNA] (PMID 23585199)
- Curcumin inhibits the reaction [decamethrin results in decreased expression of NFE2L2 protein] (PMID 31454128)
- [cypermethrin co-treated with decamethrin co-treated with fenvalerate co-treated with cyhalothrin co-treated with Allethrins] affects the expression of NFE2L2 mRNA (PMID 34896426)
- [cypermethrin co-treated with decamethrin co-treated with fenvalerate co-treated with cyhalothrin co-treated with Allethrins] results in decreased expression of NFE2L2 mRNA (PMID 33396045)
- decamethrin inhibits the reaction [2-tert-butylhydroquinone results in increased expression of NFE2L2 protein] (PMID 17676812)
- decamethrin results in increased expression of and affects the localization of NFE2L2 protein (PMID 23585199)
- [Sitagliptin Phosphate co-treated with Curcumin] inhibits the reaction [decamethrin results in decreased expression of NFE2L2 protein] (PMID 31454128)
- Sitagliptin Phosphate inhibits the reaction [decamethrin results in decreased expression of NFE2L2 protein] (PMID 31454128)
- decamethrin inhibits the reaction [NGF protein results in increased expression of TUBB3 mRNA] (PMID 28385489)
- [cypermethrin co-treated with decamethrin co-treated with fenvalerate co-treated with cyhalothrin co-treated with Allethrins] results in decreased expression of NLK protein (PMID 34896426)
- [cypermethrin co-treated with decamethrin co-treated with fenvalerate co-treated with cyhalothrin co-treated with Allethrins] results in decreased expression of NOC4L protein (PMID 34896426)
- cinnamon oil, bark inhibits the reaction [decamethrin results in increased expression of NOS2 mRNA] (PMID 33385678)
- Histamine inhibits the reaction [decamethrin results in decreased expression of NOS3 protein] (PMID 25299849)
- [cypermethrin co-treated with decamethrin co-treated with fenvalerate co-treated with cyhalothrin co-treated with Allethrins] results in decreased expression of NPL protein (PMID 34896426)
- [cypermethrin co-treated with decamethrin co-treated with fenvalerate co-treated with cyhalothrin co-treated with Allethrins] results in decreased expression of NPR2 protein (PMID 34896426)
- [cypermethrin co-treated with decamethrin co-treated with fenvalerate co-treated with cyhalothrin co-treated with Allethrins] affects the expression of NQO1 mRNA (PMID 34896426)
- [cypermethrin co-treated with decamethrin co-treated with fenvalerate co-treated with cyhalothrin co-treated with Allethrins] results in decreased expression of NQO1 mRNA (PMID 33396045)
- [fenvalerate co-treated with Allethrins co-treated with cypermethrin co-treated with decamethrin co-treated with cyhalothrin] results in decreased expression of NQO1 mRNA (PMID 36053783)
- [Allethrins co-treated with cyhalothrin co-treated with cypermethrin co-treated with decamethrin co-treated with fenvalerate] results in decreased expression of NR0B1 mRNA (PMID 33051911)
- [cypermethrin co-treated with decamethrin co-treated with fenvalerate co-treated with cyhalothrin co-treated with Allethrins] results in decreased expression of NR0B1 mRNA (PMID 34896426)
- [cypermethrin co-treated with decamethrin co-treated with fenvalerate co-treated with cyhalothrin co-treated with Allethrins] results in increased expression of NR0B1 mRNA (PMID 33396045)
- decamethrin binds to and results in increased activity of NR1I2 protein (PMID 31538121)
- decamethrin binds to and results in decreased activity of NR1I3 protein (PMID 31538121)
- [cypermethrin co-treated with decamethrin co-treated with fenvalerate co-treated with cyhalothrin co-treated with Allethrins] results in decreased expression of NR3C2 protein (PMID 34896426)
- [cypermethrin co-treated with decamethrin co-treated with fenvalerate co-treated with cyhalothrin co-treated with Allethrins] affects the expression of NR5A1 mRNA (PMID 33396045)
- [cypermethrin co-treated with decamethrin co-treated with fenvalerate co-treated with cyhalothrin co-treated with Allethrins] results in decreased expression of NRXN2 protein (PMID 34896426)
- [cypermethrin co-treated with decamethrin co-treated with fenvalerate co-treated with cyhalothrin co-treated with Allethrins] results in increased expression of OAS3 protein (PMID 34896426)
- [cypermethrin co-treated with decamethrin co-treated with fenvalerate co-treated with cyhalothrin co-treated with Allethrins] results in decreased expression of ODF2 protein (PMID 34896426)
- [cypermethrin co-treated with decamethrin co-treated with fenvalerate co-treated with cyhalothrin co-treated with Allethrins] results in decreased expression of OR6A2 protein (PMID 34896426)
- [cypermethrin co-treated with decamethrin co-treated with fenvalerate co-treated with cyhalothrin co-treated with Allethrins] results in decreased expression of ORC4 protein (PMID 34896426)
- [Allethrins co-treated with cyhalothrin co-treated with cypermethrin co-treated with decamethrin co-treated with fenvalerate] results in decreased expression of OVOL1 mRNA (PMID 33051911)
- [cypermethrin co-treated with decamethrin co-treated with fenvalerate co-treated with cyhalothrin co-treated with Allethrins] affects the expression of OVOL1 mRNA (PMID 34896426)
- [cypermethrin co-treated with decamethrin co-treated with fenvalerate co-treated with cyhalothrin co-treated with Allethrins] results in decreased expression of OVOL1 mRNA (PMID 33396045)
- [cypermethrin co-treated with decamethrin co-treated with fenvalerate co-treated with cyhalothrin co-treated with Allethrins] affects the expression of PACS1 protein (PMID 34896426)
- [cypermethrin co-treated with decamethrin co-treated with fenvalerate co-treated with cyhalothrin co-treated with Allethrins] results in decreased expression of PAF1 protein (PMID 34896426)
- [cypermethrin co-treated with decamethrin co-treated with fenvalerate co-treated with cyhalothrin co-treated with Allethrins] results in decreased expression of PALM protein (PMID 34896426)
- Lycopene inhibits the reaction [decamethrin results in increased activity of PARP1 protein] (PMID 23076637)
- [Allethrins co-treated with cyhalothrin co-treated with cypermethrin co-treated with decamethrin co-treated with fenvalerate] affects the expression of PCNA mRNA (PMID 33051911)
- [cypermethrin co-treated with decamethrin co-treated with fenvalerate co-treated with cyhalothrin co-treated with Allethrins] results in decreased expression of PCNA mRNA (PMID 33396045)
- [cypermethrin co-treated with decamethrin co-treated with fenvalerate co-treated with cyhalothrin co-treated with Allethrins] results in increased expression of PCNA mRNA (PMID 34896426)
- [fenvalerate co-treated with Allethrins co-treated with cypermethrin co-treated with decamethrin co-treated with cyhalothrin] results in decreased expression of PCNA mRNA (PMID 36053783)
- [Allethrins co-treated with cyhalothrin co-treated with cypermethrin co-treated with decamethrin co-treated with fenvalerate] results in decreased expression of PDE4B mRNA (PMID 33051911)
- [cypermethrin co-treated with decamethrin co-treated with fenvalerate co-treated with cyhalothrin co-treated with Allethrins] results in decreased expression of PDE4B mRNA (PMID 33396045)
- [cypermethrin co-treated with decamethrin co-treated with fenvalerate co-treated with cyhalothrin co-treated with Allethrins] results in decreased expression of PDS5A protein (PMID 34896426)
- [cypermethrin co-treated with decamethrin co-treated with fenvalerate co-treated with cyhalothrin co-treated with Allethrins] results in decreased expression of PELP1 protein (PMID 34896426)
- [cypermethrin co-treated with decamethrin co-treated with fenvalerate co-treated with cyhalothrin co-treated with Allethrins] affects the expression of PEX6 protein (PMID 34896426)
- [cypermethrin co-treated with decamethrin co-treated with fenvalerate co-treated with cyhalothrin co-treated with Allethrins] results in decreased expression of PGAP1 protein (PMID 34896426)
- [cypermethrin co-treated with decamethrin co-treated with fenvalerate co-treated with cyhalothrin co-treated with Allethrins] results in decreased expression of PHACTR1 protein (PMID 34896426)
- [cypermethrin co-treated with decamethrin co-treated with fenvalerate co-treated with cyhalothrin co-treated with Allethrins] results in decreased expression of PIK3CA protein (PMID 34896426)
- [cypermethrin co-treated with decamethrin co-treated with fenvalerate co-treated with cyhalothrin co-treated with Allethrins] results in decreased expression of PIK3CB protein (PMID 34896426)
- [cypermethrin co-treated with decamethrin co-treated with fenvalerate co-treated with cyhalothrin co-treated with Allethrins] results in decreased expression of PIP5K1A protein (PMID 34896426)
- [cypermethrin co-treated with decamethrin co-treated with fenvalerate co-treated with cyhalothrin co-treated with Allethrins] results in decreased expression of PLCB2 protein (PMID 34896426)
- [cypermethrin co-treated with decamethrin co-treated with fenvalerate co-treated with cyhalothrin co-treated with Allethrins] results in decreased expression of PLD1 protein (PMID 34896426)
- [cypermethrin co-treated with decamethrin co-treated with fenvalerate co-treated with cyhalothrin co-treated with Allethrins] results in decreased expression of PLK3 protein (PMID 34896426)
- [cypermethrin co-treated with decamethrin co-treated with fenvalerate co-treated with cyhalothrin co-treated with Allethrins] results in decreased expression of PLOD3 protein (PMID 34896426)
- [cypermethrin co-treated with decamethrin co-treated with fenvalerate co-treated with cyhalothrin co-treated with Allethrins] results in decreased expression of PNLIP protein (PMID 34896426)
- [cypermethrin co-treated with decamethrin co-treated with fenvalerate co-treated with cyhalothrin co-treated with Allethrins] results in decreased expression of PPFIA4 protein (PMID 34896426)
- [cypermethrin co-treated with decamethrin co-treated with fenvalerate co-treated with cyhalothrin co-treated with Allethrins] affects the expression of PPIG protein (PMID 34896426)
- [cypermethrin co-treated with decamethrin co-treated with fenvalerate co-treated with cyhalothrin co-treated with Allethrins] affects the expression of PRKAR1B protein (PMID 34896426)
- [cypermethrin co-treated with decamethrin co-treated with fenvalerate co-treated with cyhalothrin co-treated with Allethrins] affects the expression of PRL protein (PMID 34896426)
- [Allethrins co-treated with cyhalothrin co-treated with cypermethrin co-treated with decamethrin co-treated with fenvalerate] results in decreased expression of PRM1 mRNA (PMID 33051911)
- [cypermethrin co-treated with decamethrin co-treated with fenvalerate co-treated with cyhalothrin co-treated with Allethrins] affects the expression of PRM1 mRNA (PMID 33396045)
- [cypermethrin co-treated with decamethrin co-treated with fenvalerate co-treated with cyhalothrin co-treated with Allethrins] results in decreased expression of PRM1 mRNA (PMID 34896426)
- [cypermethrin co-treated with decamethrin co-treated with fenvalerate co-treated with cyhalothrin co-treated with Allethrins] affects the expression of PRM2 mRNA (PMID 34896426)
- [cypermethrin co-treated with decamethrin co-treated with fenvalerate co-treated with cyhalothrin co-treated with Allethrins] results in decreased expression of PRM2 mRNA (PMID 33396045)
- [cypermethrin co-treated with decamethrin co-treated with fenvalerate co-treated with cyhalothrin co-treated with Allethrins] results in decreased expression of PSMD2 protein (PMID 34896426)
- [cypermethrin co-treated with decamethrin co-treated with fenvalerate co-treated with cyhalothrin co-treated with Allethrins] results in decreased expression of PTDSS2 protein (PMID 34896426)
- [cypermethrin co-treated with decamethrin co-treated with fenvalerate co-treated with cyhalothrin co-treated with Allethrins] results in increased expression of PTGS1 protein (PMID 34896426)
- afzelechin inhibits the reaction [decamethrin results in increased expression of PTGS2 mRNA] (PMID 39971138)
- afzelechin inhibits the reaction [decamethrin results in increased expression of PTGS2 protein] (PMID 39971138)
- oleuropein inhibits the reaction [decamethrin results in increased expression of PTGS2 protein] (PMID 28595958)
- Plant Extracts inhibits the reaction [decamethrin results in increased expression of PTGS2 protein] (PMID 28595958)
- Tea inhibits the reaction [decamethrin results in increased expression of PTGS2 mRNA] (PMID 26013673)
- Tea inhibits the reaction [decamethrin results in increased expression of PTGS2 protein] (PMID 26013673)
- Vitamin E inhibits the reaction [decamethrin results in increased expression of PTGS2 mRNA] (PMID 25439240)
- [cypermethrin co-treated with decamethrin co-treated with fenvalerate co-treated with cyhalothrin co-treated with Allethrins] results in decreased expression of PTPRS protein (PMID 34896426)
- [Allethrins co-treated with cyhalothrin co-treated with cypermethrin co-treated with decamethrin co-treated with fenvalerate] results in decreased expression of PYGO2 mRNA (PMID 33051911)
- [cypermethrin co-treated with decamethrin co-treated with fenvalerate co-treated with cyhalothrin co-treated with Allethrins] results in decreased expression of PYGO2 mRNA (PMID 33396045)
- [cypermethrin co-treated with decamethrin co-treated with fenvalerate co-treated with cyhalothrin co-treated with Allethrins] results in decreased expression of RAPGEF2 protein (PMID 34896426)
- [cypermethrin co-treated with decamethrin co-treated with fenvalerate co-treated with cyhalothrin co-treated with Allethrins] results in increased expression of RBCK1 protein (PMID 34896426)
- [cypermethrin co-treated with decamethrin co-treated with fenvalerate co-treated with cyhalothrin co-treated with Allethrins] results in decreased expression of RECQL protein (PMID 34896426)
- afzelechin inhibits the reaction [decamethrin results in increased expression of RELA mRNA] (PMID 39971138)
- afzelechin inhibits the reaction [decamethrin results in increased expression of RELA protein] (PMID 39971138)
- [cypermethrin co-treated with decamethrin co-treated with fenvalerate co-treated with cyhalothrin co-treated with Allethrins] results in decreased expression of REXO5 protein (PMID 34896426)
- [Allethrins co-treated with cyhalothrin co-treated with cypermethrin co-treated with decamethrin co-treated with fenvalerate] results in decreased expression of RHOX5 mRNA (PMID 33051911)
- [cypermethrin co-treated with decamethrin co-treated with fenvalerate co-treated with cyhalothrin co-treated with Allethrins] affects the expression of RHOX5 mRNA (PMID 34896426)
- [cypermethrin co-treated with decamethrin co-treated with fenvalerate co-treated with cyhalothrin co-treated with Allethrins] results in increased expression of RHOX5 mRNA (PMID 33396045)
- [cypermethrin co-treated with decamethrin co-treated with fenvalerate co-treated with cyhalothrin co-treated with Allethrins] results in decreased expression of RIMBP2 protein (PMID 34896426)
- [cypermethrin co-treated with decamethrin co-treated with fenvalerate co-treated with cyhalothrin co-treated with Allethrins] results in decreased expression of RIPOR2 protein (PMID 34896426)
- [cypermethrin co-treated with decamethrin co-treated with fenvalerate co-treated with cyhalothrin co-treated with Allethrins] results in decreased expression of RNF157 protein (PMID 34896426)
- [cypermethrin co-treated with decamethrin co-treated with fenvalerate co-treated with cyhalothrin co-treated with Allethrins] results in decreased expression of RNF2 protein (PMID 34896426)
- [cypermethrin co-treated with decamethrin co-treated with fenvalerate co-treated with cyhalothrin co-treated with Allethrins] results in decreased expression of RNF8 protein (PMID 34896426)
- [cypermethrin co-treated with decamethrin co-treated with fenvalerate co-treated with cyhalothrin co-treated with Allethrins] results in decreased expression of RTEL1 protein (PMID 34896426)
- [cypermethrin co-treated with decamethrin co-treated with fenvalerate co-treated with cyhalothrin co-treated with Allethrins] results in decreased expression of SART1 protein (PMID 34896426)
- [Allethrins co-treated with cyhalothrin co-treated with cypermethrin co-treated with decamethrin co-treated with fenvalerate] results in decreased expression of SCARB1 mRNA (PMID 33051911)
- [cypermethrin co-treated with decamethrin co-treated with fenvalerate co-treated with cyhalothrin co-treated with Allethrins] affects the expression of SCARB1 mRNA (PMID 34896426)
- [cypermethrin co-treated with decamethrin co-treated with fenvalerate co-treated with cyhalothrin co-treated with Allethrins] results in increased expression of SCARB1 mRNA (PMID 33396045)
- [fenvalerate co-treated with Allethrins co-treated with cypermethrin co-treated with decamethrin co-treated with cyhalothrin] results in increased expression of SCARB1 mRNA (PMID 36053783)
- [cypermethrin co-treated with decamethrin co-treated with fenvalerate co-treated with cyhalothrin co-treated with Allethrins] results in decreased expression of SCG2 protein (PMID 34896426)
- BIII 890 CL inhibits the reaction [decamethrin results in increased activity of SCN10A protein] (PMID 16325806)
- decamethrin affects the reaction [SCN10A protein results in increased transport of Sodium] (PMID 16051293)
- NW 1029 inhibits the reaction [decamethrin results in increased activity of SCN10A protein] (PMID 16325806)
- Tetracaine inhibits the reaction [decamethrin results in increased activity of SCN10A protein] (PMID 16325806)
- decamethrin affects the activity of [SCN8A protein binds to SCN1B protein binds to SCN2B protein] (PMID 21983428)
- decamethrin affects the reaction [[SCN2B protein co-treated with SCN1B protein co-treated with SCN8A protein mutant form] results in increased transport of Sodium] (PMID 22465659)
- SCN1B protein affects the reaction [decamethrin affects the activity of SCN8A protein] (PMID 26708501)
- decamethrin affects the reaction [SCN2A protein mutant form results in increased transport of Sodium] (PMID 19442819)
- decamethrin affects the reaction [SCN2A protein results in increased transport of Sodium] (PMID 19442819)
- [cypermethrin co-treated with decamethrin co-treated with fenvalerate co-treated with cyhalothrin co-treated with Allethrins] results in decreased expression of SCN4B protein (PMID 34896426)
- [cypermethrin co-treated with decamethrin co-treated with fenvalerate co-treated with cyhalothrin co-treated with Allethrins] results in decreased expression of SCNN1A protein (PMID 34896426)
- [cypermethrin co-treated with decamethrin co-treated with fenvalerate co-treated with cyhalothrin co-treated with Allethrins] results in decreased expression of SEC16B protein (PMID 34896426)
- [cypermethrin co-treated with decamethrin co-treated with fenvalerate co-treated with cyhalothrin co-treated with Allethrins] results in decreased expression of SEMA6C protein (PMID 34896426)
- [cypermethrin co-treated with decamethrin co-treated with fenvalerate co-treated with cyhalothrin co-treated with Allethrins] results in decreased expression of SIDT2 protein (PMID 34896426)
- [Allethrins co-treated with cyhalothrin co-treated with cypermethrin co-treated with decamethrin co-treated with fenvalerate] results in decreased expression of SIRT1 mRNA (PMID 33051911)
- [cypermethrin co-treated with decamethrin co-treated with fenvalerate co-treated with cyhalothrin co-treated with Allethrins] affects the expression of SIRT1 mRNA (PMID 34896426)
- [cypermethrin co-treated with decamethrin co-treated with fenvalerate co-treated with cyhalothrin co-treated with Allethrins] results in increased expression of SIRT1 mRNA (PMID 33396045)
- [fenvalerate co-treated with Allethrins co-treated with cypermethrin co-treated with decamethrin co-treated with cyhalothrin] results in decreased expression of SIRT1 mRNA (PMID 36053783)
- [cypermethrin co-treated with decamethrin co-treated with fenvalerate co-treated with cyhalothrin co-treated with Allethrins] affects the expression of SLC12A1 protein (PMID 34896426)
- [cypermethrin co-treated with decamethrin co-treated with fenvalerate co-treated with cyhalothrin co-treated with Allethrins] results in decreased expression of SLC26A3 protein (PMID 34896426)
- [cypermethrin co-treated with decamethrin co-treated with fenvalerate co-treated with cyhalothrin co-treated with Allethrins] results in decreased expression of SLC38A5 protein (PMID 34896426)
- [cypermethrin co-treated with decamethrin co-treated with fenvalerate co-treated with cyhalothrin co-treated with Allethrins] results in decreased expression of SLC44A2 protein (PMID 34896426)
- [cypermethrin co-treated with decamethrin co-treated with fenvalerate co-treated with cyhalothrin co-treated with Allethrins] results in decreased expression of SLC4A4 protein (PMID 34896426)
- [cypermethrin co-treated with decamethrin co-treated with fenvalerate co-treated with cyhalothrin co-treated with Allethrins] results in decreased expression of SLC52A2 protein (PMID 34896426)
- [cypermethrin co-treated with decamethrin co-treated with fenvalerate co-treated with cyhalothrin co-treated with Allethrins] results in decreased expression of SLC9A4 protein (PMID 34896426)
- [cypermethrin co-treated with decamethrin co-treated with fenvalerate co-treated with cyhalothrin co-treated with Allethrins] results in decreased expression of SLFN13 protein (PMID 34896426)
- [cypermethrin co-treated with decamethrin co-treated with fenvalerate co-treated with cyhalothrin co-treated with Allethrins] results in decreased expression of SMARCAD1 protein (PMID 34896426)
